Possible Homo sapiens genes, matched automatically to the figure's text: MDM2, BAD, XIAP, TSC2, RHEB, MTOR, GSK3B, GIP

Caption: This schematic illustrates the downstream pathways influenced by AKT activation. It highlights the critical signaling cascades that are modulated upon AKT activation, providing insight into their roles in cellular processes such as growth, survival, and metabolism
Paper: Non-coding RNAs and regulation of the PI3K signaling pathway in lung cancer: Recent insights and potential clinical applications. Mehrdad Hashemi, et al. Noncoding RNA Res. 2025 Apr;11(NA). PMC11665378, F3
Pathway figure: This schematic illustrates the downstream pathways influenced by AKT activation
